(-)-Linalool (cpd19108) in ModelSEED biochemistry

formula C10H18O, charge 0, mass 154.0; SMILES C=CC(C)(O)CCC=C(C)C; InChIKey CDOSHBSSFJOMGT-JTQLQIEISA-N

Synonyms: (-)-3,7-dimethyl-1,6-octadien-3-ol; (3R)-3,7-dimethyl-1,6-octadien-3-ol; (3R)-3,7-dimethylocta-1,6-dien-3-ol; (3R)-Linalool; (3R)-linalool; (R)-(-)-linalool; (R)-(-)-Linalool; (R)-3,7-dimethyl-1,6-octadien-3-ol

KEGG C11388; MetaCyc CPD-8996; ChEBI 28

Formed in:
- H2O + Geranyldiphosphate => PPi + (-)-Linalool (rxn39845, EC 4.2.3.26)
Consumed in:
- NADH + O2 + H+ + (-)-Linalool => H2O + NAD + (E)-3,7-Dimethylocta-1,6-diene-3,8-diol (rxn16761, EC 1.14.13.151)
- 2 NADH + 2 O2 + 2 H+ + (-)-Linalool => 3 H2O + 2 NAD + (6E)-8-Oxolinalool (rxn16764, EC 1.14.13.151)
- NADP + (-)-Linalool => NADPH + H+ + 4-isopropylcyclohexenecarbaldehyde (rxn35908, EC 1.1.1.71)
- NAD + (-)-Linalool => NADH + H+ + 4-isopropylcyclohexenecarbaldehyde (rxn35909, EC 1.1.1.71)
- NADP + H+ + (-)-Linalool <=> NADPH + (R)-(+)-Citronellal (rxn35973, EC 1.1.1.71)
- NAD + H+ + (-)-Linalool <=> NADH + (R)-(+)-Citronellal (rxn35974, EC 1.1.1.71)
- NADP + H+ + (-)-Linalool <=> NADPH + (S)-(-)-Citronellal (rxn36188, EC 1.1.1.71)
- NAD + H+ + (-)-Linalool <=> NADH + (S)-(-)-Citronellal (rxn36189, EC 1.1.1.71)
- NADP + 3 H+ + (-)-Linalool <=> NADPH + Decanal (rxn36204, EC 1.1.1.71)
- NAD + 3 H+ + (-)-Linalool <=> NADH + Decanal (rxn36205, EC 1.1.1.71)
- NADP + (-)-Linalool <=> NADPH + H+ + Geranial (rxn36308, EC 1.1.1.71)
- NAD + (-)-Linalool <=> NADH + H+ + Geranial (rxn36309, EC 1.1.1.71)